PRDX6: innate immunity interactions
Curated in InnateDB. Organism: Homo sapiens.

- IL7R interacts with PRDX6 (physical association). anti bait coimmunoprecipitation, CD4-positive helper T cell, PMID 20167604